HIF signaling
KEGG network variation map nt06542, Homo sapiens
Category: Pathway view; Signal transduction

[Members]
* HIF-1 signaling pathway (N00079): HIF1A == ARNT => (SLC2A1,VEGFA,TGFB,PDGFB,TGFA)
* HIF-2A signaling pathway (N01870): EPAS1 == ARNT => (VEGFA,CXCL8,GLUT1,EPO)
* Hydroxylation of HIF (N01871): (HIF1A,EPAS1) -- EGLN -> (HIF1A-OH,EPAS1-OH)
* N01872: 
* Loss of VHL to HIF-1 signaling pathway (N00080): (VHL*+RBX1+ELOC+ELOB+CUL2) // HIF1A == ARNT => (SLC2A1,VEGFA,TGFB,PDGFB,TGFA)
* Mutation-inactivated VHL to HIF-1 signaling pathway (N00081): (VHL*+RBX1+ELOC+ELOB+CUL2) // HIF1A == ARNT => (SLC2A1,VEGFA,TGFB,PDGFB,TGFA)
* VHL mutation to HIF-2 signaling pathway (N01873): (VHL*+RBX1+ELOC+ELOB+CUL2) // EPAS1 == ARNT => (VEGFA,CXCL8,GLUT1,EPO)

[Diseases]
* Renal cell carcinoma (H00021)
* von Hippel-Lindau syndrome (H00559)

[Cross-references]
* PATH: hsa04066
